Curated chemical-gene interactions, Comparative Toxicogenomics Database
Organism: Cavia porcellus

The compound binds to protein:
- OPRK1, OPRM1 (PMID 11591513)

Compound: N-propargyl (MeSH C440369)
